MNXR171893: reaction in the MetaNetX namespace

Reaction: GDP + H(+) + beta-D-galactosyl-(1->4)-[alpha-L-fucosyl-(1->3)]-D-glucose = lactose + GDP-beta-L-fucose
Mass and charge balanced.
Compounds:
- GDP (MNXM1103285; chebi:58189), C10H12N5O11P2, charge -3, SMILES NC1=NC2=C(N=CN2[C@@H]2O[C@H](COP(=O)([O-])OP(=O)([O-])[O-])[C@@H](O)[C@H]2O)C(=O)N1
- H(+) (MNXM1; mnx:PROTON), H, charge 1, SMILES [H+]
- beta-D-galactosyl-(1->4)-[alpha-L-fucosyl-(1->3)]-D-glucose (MNXM734889; chebi:90065), C18H32O15, charge 0, SMILES C[C@@H]1O[C@@H](O[C@H]2[C@H](O[C@@H]3O[C@H](CO)[C@H](O)[C@H](O)[C@H]3O)[C@@H](CO)OC(O)[C@@H]2O)[C@@H](O)[C@H](O)[C@@H]1O
- lactose (MNXM1104432; chebi:17716), C12H22O11, charge 0, SMILES OC[C@H]1O[C@@H](O[C@H]2[C@H](O)[C@@H](O)C(O)O[C@@H]2CO)[C@H](O)[C@@H](O)[C@H]1O
- GDP-beta-L-fucose (MNXM1364176; chebi:57273), C16H23N5O15P2, charge -2, SMILES C[C@@H]1O[C@H](OP(=O)([O-])OP(=O)([O-])OC[C@H]2O[C@@H](N3C=NC4=C3N=C(N)NC4=O)[C@H](O)[C@@H]2O)[C@@H](O)[C@H](O)[C@@H]1O

The same reaction in each source database:
- Rhea 62888: lactose + GDP-beta-L-fucose = beta-D-galactosyl-(1->4)-[alpha-L-fucosyl-(1->3)]-D-glucose + GDP + H(+)
